cbrA regulon
Pseudomonas aeruginosa PAO1, Abasy Atlas

Regulator gene: PA4725, two-component sensor CbrA

Activated targets (1):
- csrA (PA0905), carbon storage regulator: strong evidence
